Subunit: MEFV
Organism: Homo sapiens

Complexes listed under this subunit:
MEFV x6 [PDB; PDB:8sdj, PDB:4cg4]